IGHA2: pathway-derived functional interactions
Reactome functional interaction network. Organism: Homo sapiens.

- IGHA2 is functionally linked, without direction, to [same complex, shared input] FCAMR.
- IGHA2 is functionally linked, without direction, to [same complex] AMBP, IGHV, IGHV1-2, IGHV1-46, IGHV1-69, IGHV2-5, IGHV2-70, IGHV3-11, IGHV3-13, IGHV3-23, IGHV3-30, IGHV3-33, IGHV3-48, IGHV3-53, IGHV3-7, IGHV3-9, IGHV4-34, IGHV4-39, IGHV4-59, IGHV7-81, IGKC, IGKV1-12, IGKV1-16, IGKV1-17, IGKV1-33, IGKV1-39, IGKV1-5, IGKV1D-12, IGKV1D-16, IGKV2-29, IGKV2-30, IGKV2D-28, IGKV2D-30, IGKV2D-40, IGKV3-11, IGKV3-15, IGKV3-20, IGKV3D-20, IGKV4-1, IGKV5-2, IGLC1, IGLC2, IGLC3, IGLC6, IGLC7, IGLV, IGLV1-40, IGLV1-44, IGLV1-47, IGLV1-51, IGLV2-11, IGLV2-14, IGLV2-23, IGLV2-8, IGLV3-1, IGLV3-19, IGLV3-21, IGLV3-25, IGLV3-27, IGLV6-57, IGLV7-43, JCHAIN, V1-11, V1-13, V1-16, V1-20, V1-3, V1-5, V1-7, V1-9, V2-11, V2-15, V2-17, V2-19, V2-8, V3-2, V3-3, V3-4, V4-1, V4-2, V4-6, V5-1, V5-4, V5-6.